PD-1 signaling
Signed pathway graph from Reactome. Organism: Homo sapiens.

- Antigen-bearing MHC Class II: TCR with phosphorylated ITAMs:CD4 activates or gives rise to (+) Antigen-bearing MHC Class II: TCR with dephosphorylated CD3 zeta chain:CD4; PPi
- PD-1:PD-1 ligands is a complex of PDCD1, PD-1 ligands
- Phosphorylated PD-1 bound to B7DC/B7H1 is a complex of PD-1:PD-1 ligands, ATP, Lck/Csk
- ADP is released or formed from PD-1:PD-1 ligands, ATP, Lck/Csk
- SHP-1/SHP-2 bound to phospho PD-1 is a complex of Phosphorylated PD-1 bound to B7DC/B7H1, SHP-2/SHP-1
- SHP-1/SHP-2 bound to phospho PD-1 activates or gives rise to (+) PPi

Genes (2): CD4, PDCD1